Participants:
- methylglyoxal: CHEBI:17158; formula C3H4O2, charge 0; SMILES CC(=O)C=O
- GMP [guanosine 5'-monophosphate(2−)]: CHEBI:58115; formula C10H12N5O8P, charge -2; SMILES Nc1nc2c(ncn2[C@@H]2O[C@H](COP(=O)([O-])[O-])[C@@H](O)[C@H]2O)c(=O)[nH]1
- N(2)-(1-hydroxy-2-oxopropyl)-GMP [N2-(1-hydroxy-2-oxopropyl)-GMP(2−)]: CHEBI:141575; formula C13H16N5O10P, charge -2; SMILES CC(=O)C(O)Nc1nc2c(ncn2[C@@H]2O[C@H](COP(=O)([O-])[O-])[C@@H](O)[C@H]2O)c(=O)[nH]1
Reaction SMILES (left to right): [H]C(=O)C(C)=O.NC1=NC2=C(N=CN2[C@@H]2O[C@H](COP(=O)([O-])[O-])[C@@H](O)[C@H]2O)C(=O)N1>>CC(=O)C(O)N/C1=N/C2=C(N=CN2[C@@H]2O[C@H](COP(=O)([O-])[O-])[C@@H](O)[C@H]2O)C(=O)N1
Status: approved, chemically balanced.

Literature: PMID:23334546, PMID:28596309, PMID:18533367

These participants make up RHEA:57236: methylglyoxal + GMP = N(2)-(1-hydroxy-2-oxopropyl)-GMP
Comment: This reaction can occur spontaneously.
